Organism: Bacillus subtilis 168
Source: DBTBS 4.1
Positions: relative to the transcription start

Activated targets (8):
Operon yclHI
  - yclI, putative transporter: SigA promoter, site TTTTGCGTTTCACAATTGTTAGTTTTTATTTCATCAACTAGAAATAGATTGTTCATATTTTTTTCATACCTTTGGACTACTATTAATTTA at -90:+1, Ogura M, et al. (2010): OV GS FT
Operon ykcBC
  - ykcB, putative membrane glycosyl transferase: SigA promoter, site ATTGTCTTTGTTTATTAATAGTTTATTCATATTTGCTTGT at -61:-23, Ogura M, et al. (2010): OV GS FT
  - ykcC, putative glycosyltransferase
Operon yngABC
  - yngA, putative conserved membrane protein possibly involved in arabinogalactan metabolism: SigA promoter, site ATACCCGCTTTTTCATGTTTTGTTCATATTTTATTAATTGTTTATTCAACACTGTC at -71:-16, Ogura M, et al. (2010): OV GS FT
  - yngB, putative UTP-glucose-1-phosphate uridylyltransferase
  - yngC, putative integral inner membrane protein, phosphatase or phosphate isomerase
- yycA, putative glycosyl transferase: SigA promoter, site TTCTTTGAATATTTATGGTTTATTCATAAGTTTTTCATATTTGTTTTTTAC at -80:-30, Ogura M, et al. (2010): HM GS OV
- yfjR, putative beta-hydroxyacid dehydrogenase: SigA promoter, site ATCGCTATGCATATTCTGTTCATATTGTTTA at -130:-100, Ogura M, et al. (2010): HM GS OV DB

Regulon: YclJ regulon
None
Regulator gene: two-component response regulator [YclK] (possibly involved in arabinogalactan metabolism)
Factor type: OmpR-type response regulator
Consensus sequence: TTCATANTTT
